Methane metabolism in Acinetobacter baumannii ATCC 19606 = CIP 70.34 = JCM 6841
Subsystem of Curated model of A. baumannii ATCC 19606 (BioModels MODEL2406250008), a genome-scale metabolic model of Acinetobacter baumannii ATCC 19606 = CIP 70.34 = JCM 6841. It holds 14 reactions and 17 genes.

1. ATP:pyruvate,water phosphotransferase (R00199), EC 2.7.9.2
   ATP + Pyruvate + H2O → AMP + Phosphoenolpyruvate + Orthophosphate  (cytoplasm)
   Genes: PROKKA_02477

2. 2-phospho-D-glycerate hydro-lyase (phosphoenolpyruvate-forming) (R00658), EC 4.2.1.11
   2-Phospho-D-glycerate ⇌ Phosphoenolpyruvate + H2O  (cytoplasm)
   Genes: PROKKA_02736

3. (S)-malate:NAD+ oxidoreductase (R00342), EC 1.1.1.37, 1.1.1.299
   (S)-Malate + NAD+ ⇌ NADH + Oxaloacetate + H+  (cytoplasm)
   Genes: PROKKA_01623

4. S-Formylglutathione hydrolase (R00527), EC 3.1.2.12
   H2O + S-Formylglutathione → Glutathione + Formate  (cytoplasm)
   Genes: PROKKA_00496

5. formate:NAD+ oxidoreductase (R00519), EC 1.2.1.2
   Formate + NAD+ → CO2 + NADH + H+  (cytoplasm)
   Genes: PROKKA_01960

6. D-glyceraldehyde-3-phosphate aldose-ketose-isomerase (R01015), EC 5.3.1.1
   Glycerone phosphate ⇌ D-Glyceraldehyde 3-phosphate  (cytoplasm)
   Genes: PROKKA_00796

7. 3-Phospho-D-glycerate:NAD+ 2-oxidoreductase (R01513), EC 1.1.1.95
   3-Phospho-D-glycerate + NAD+ → NADH + 3-Phosphonooxypyruvate + H+  (cytoplasm)
   Genes: PROKKA_01492

8. 3-Phosphoserine:2-oxoglutarate aminotransferase (R04173), EC 2.6.1.52
   3-Phosphonooxypyruvate + L-Glutamate → 2-Oxoglutarate + O-Phospho-L-serine  (cytoplasm)
   Genes: PROKKA_01986

9. O-Phospho-L-serine phosphohydrolase (R00582), EC 3.1.3.3
   O-Phospho-L-serine + H2O → Orthophosphate + L-Serine  (cytoplasm)
   Genes: PROKKA_01285 or PROKKA_01819

10. 5,10-Methylenetetrahydrofolate:glycine hydroxymethyltransferase (R00945), EC 2.1.2.1
   Tetrahydrofolate + L-Serine + H2O ⇌ Glycine + 5,10-Methylenetetrahydrofolate  (cytoplasm)
   Genes: PROKKA_02319

11. D-phosphoglycerate 2,3-phosphomutase (R01518), EC 5.4.2.11, 5.4.2.12
   3-Phospho-D-glycerate ⇌ 2-Phospho-D-glycerate  (cytoplasm)
   Genes: PROKKA_00892

12. acetyl-CoA:phosphate acetyltransferase (R00230), EC 2.3.1.8
   Acetyl-CoA + Orthophosphate ⇌ Acetyl phosphate + CoA  (cytoplasm)
   Genes: PROKKA_00635

13. ATP:acetate phosphotransferase (R00315), EC 2.7.2.1, 2.7.2.15
   Acetyl phosphate + ADP → Acetate + ATP  (cytoplasm)
   Genes: PROKKA_00634

14. Acetate:CoA ligase (AMP-forming) (R00235), EC 6.2.1.1
   ATP + Acetate + CoA → AMP + Diphosphate + Acetyl-CoA  (cytoplasm)
   Genes: PROKKA_02495 or PROKKA_01207 or PROKKA_00999

Genes: PROKKA_02477, PROKKA_00635, PROKKA_02495, PROKKA_01207, PROKKA_00999, PROKKA_00634, PROKKA_01623, PROKKA_01960, PROKKA_00496, PROKKA_01285, PROKKA_01819, PROKKA_02736, PROKKA_02319, PROKKA_00796, PROKKA_01492, PROKKA_00892, PROKKA_01986